Reaction: GDP + H(+) + alpha,alpha-trehalose 6-phosphate = D-glucose 6-phosphate + GDP-alpha-D-glucose
Mass and charge balanced.

The same reaction in each source database:
- KEGG: GDP-glucose + D-Glucose 6-phosphate <=> GDP + alpha,alpha'-Trehalose 6-phosphate
- Rhea: GDP-alpha-D-glucose + D-glucose 6-phosphate = alpha,alpha-trehalose 6-phosphate + GDP + H(+)
- ModelSEED: D-glucose-6-phosphate + GDP-glucose = GDP + Trehalose 6-phosphate

Names: GDPglucose:D-glucose-6-phosphate 1-alpha-D-glucosyltransferase; GDP-glucose:D-glucose-6-phosphate 1-alpha-D-glucosyltransferase; R02168; alpha,alpha-trehalose-phosphate synthase (GDP-forming)
EC numbers: 2.4.1.36 (alpha,alpha-trehalose-phosphate synthase (GDP-forming))
Source identifiers: KEGG R02168, Rhea 14605, ModelSEED rxn01561
MetaNetX MNXR147538
